thymidine 5'-triphosphate
Drosophila melanogaster, Comparative Toxicogenomics Database, MeSH C024157

Thymidine 5'-triphosphate binds to protein:
- dnk (PMID 18384378)
